Glutamine inter-tissue metabolic flux starting in skeletal muscle, liver, and gut continues in the immune cells
Glutamine: Metabolism and Immune Function, Supplementation and Clinical Translation. Vinicius Cruzat, et al. Nutrients. 2018 Nov;10(11):1564. PMC6266414, Figure 3

Glutamine inter-tissue metabolic flux starting in skeletal muscle, liver, and gut continues in the immune cells. Abbreviations: Glutamine, GLN; glutamate, GLU; aspartate, ASP; arginine, ARG; leucine, LEU; alanine, ALA; glucose, Gluc; pyruvate, Pyr; pyruvate dehydrogenase; PDC; pyruvate carboxylase, PC; malate dehydrogenase, MD; glyceraldehyde-3-Phosphate, G3-P; lactate, Lac; triacylglycerol, TG; ribose 5-phosphate, R5P; alanine aminotransferase, ALT; glutamate dehydrogenase, GDH; glutamine synthetase, GS; glutaminase, GLS; inducible nitric oxide synthase, iNOS; intracellular heat shock protein, iHSP; heat Shock Factor 1, HSF-1; heat shock elements, HSEs; sirtuin 1, SIRT1; hexosamine biosynthetic pathway, HBP; ammonia, NH3; glutathione, GSH; oxidized GSH, GSSG; glutathione S-reductase, GSR; protein kinase B, Akt; AMP-activated protein kinase, AMPK; mTOR complex 1 and 2, mTORC1/2, extracellular signal-regulated kinases, ERK; c-Jun N-terminal kinases, JNK; gamma-Aminobutyric acid, GABA.

Candidate Homo sapiens genes, from OCR of the figure and alias matching: PDC, PC, GLS, SIRT1, GSR
